EC 3.2.1.41: pullulanase (BRENDA) (part 1 of 6)
Reaction: (Glcalpha(1-4)Glcalpha(1-4)Glcalpha(1-6))n + H2O = alpha-D-glucopyranosyl-(1-4)-alpha-D-glucopyranosyl-(1-4)-alpha-D-glucopyranose + (Glcalpha(1-4)Glcalpha(1-4)Glcalpha(1-6))n-1
Class: Hydrolases > Glycosylases > Glycosidases, i.e. enzymes that hydrolyse O- and S-glycosyl compounds
Synonyms: More, limit dextrinase, amylopectin 6-glucanohydrolase, pullulanase type I, pullulanase type II, R-enzyme, glucanohydrolase, amylopectin 6-, EC 3.2.1.69, debranching enzyme, amylase-pullulanase, ZUP1, pullulanase, 1,4-alpha-D-glucan glucanohydrolase, Alpha-dextrin endo-1,6-alpha-glucosidase, Pullulan 6-glucanohydrolase, PelBsp-PulA, PfAPU, Ask, type II pullulanase, amylopullulanase, pullulanase type 1, Promozyme 200 L, PUL US105, NPDE, Nostoc punctiforme debranching enzyme, AmyX, BaPul13A, PulA, Apu, ApuM957, ApuK885, pullulan-6-glucanohydrolase, Saci_1162, Pul3YH5, PulB, TTHpu, TTC1198, TPApu, BNPulA324, BmPul, PulWB42, BDPulA324, CAC60157, PulASK, pulGT, PbPulA, Pul13A, Pcal-1616
BRENDA pathways: glycogen biosynthesis; starch degradation
KEGG pathways: Biosynthesis of secondary metabolites; Starch and sucrose metabolism
MetaCyc pathways: glycogen biosynthesis I (from ADP-D-Glucose); starch degradation V; trehalose biosynthesis V

Protein in Pyrococcus furiosus: studied in [Kang 2005, Brown 1990, Brown 1993]; apu (O30772) [Dong 1997]
Substrates and products in Pyrococcus furiosus: pullulan + H2O -> maltotriose + ? [Kang 2005]; soluble starch + H2O -> maltotriose + maltose [Kang 2005]; pullulan + H2O -> ? [Brown 1990, Dong 1997]; 4-nitrophenyl alpha-D-maltoheptaoside + H2O -> 4-nitrophenol + alpha-D-maltoheptaose (hydrolyzed in an exo-fashion) [Brown 1993]; 4-nitrophenyl alpha-D-maltotrioside + H2O -> 4-nitrophenol + alpha-D-maltotriose (hydrolyzed in an exo-fashion) [Brown 1993]; glycogen + H2O -> ? (hydrolyzed slowly. Hydrolyzed in an endo fashion to form a series of oligosaccharides as small as glucose, with the majority of product in the DP4 to DP6 range) [Brown 1993]; hydrolyzes the alpha-1,6 linkage in pullulan, alpha-1,4 linkages in amylose and soluble starch. No activity against maltohexaose or other smaller alpha-1,4-linked oligosaccharides [Brown 1993]; pullulan + H2O -> maltotriose + ? (higher specific activity against pullulan than against starch. Enzyme attacks only the alpha-1,6 linkages in pullulan) [Brown 1993]; starch + H2O -> ? (higher specific activity against pullulan than against starch. Hydrolyzed in an endo fashion to form a series of oligosaccharides as small as glucose, with the majority of product in the DP4 to DP6 range) [Brown 1993]; amylopectin + H2O -> ? [Dong 1997]; amylose + H2O -> ? [Dong 1997]; glycogen + H2O -> ? [Dong 1997]; the enzyme also hydrolyzes oligosaccharides but much slower. The longer the oligosaccharide chain, the higher the hydrolysis rate [Dong 1997]; soluble starch -> ? [Dong 1997]
Metals and ions in Pyrococcus furiosus: Ca2+ (thermoactivity and thermostability of the enzyme is enhanced in the presence of 5 mM Ca2+, and under these conditions, enzyme activity can be measured at temperatures of up to 130 to 140°C) [Brown 1993]; Ba2+ (increases activity) [Dong 1997]; Ca2+ (increases activity and substrate affinity) [Dong 1997]; Co2+ (increases activity) [Dong 1997]; Mg2+ (increases activity) [Dong 1997]; Mn2+ (increases activity) [Dong 1997]; Sr2+ (increases activity) [Dong 1997]
Activators (+) in Pyrococcus furiosus: Ca2+ (5 mM, the pullulan hydrolyzing activity is stimulated by about 25%, slight enhancing effect on hydrolysis of 4-nitrophenyl-alpha-D-maltotrioside) [Brown 1993]; dithiothreitol (10-50 mM, 1.2-1.3fold activation) [Dong 1997]; Guanidine HCl (0.1 mM, 1.1fold activation) [Dong 1997]; mercaptoethanol (10 mM, 1.1fold asctivation) [Dong 1997]; SDS (1 mM, 1.7fold activation) [Dong 1997]; Triton X-100 (0.1-5.0%, activity on pullulan doubles after preincubation) [Dong 1997]; Urea (1.0-5.0 mM, 1.1fold activation) [Dong 1997]
Inhibitors (-) in Pyrococcus furiosus: alpha-cyclodextrin (1-10 mM, about 85% inhibition) [Brown 1990]; beta-cyclodextrin (1-10 mM, 80-85% inhibition) [Brown 1990]; EDTA (1-10 mM, about 70% inhibition) [Brown 1990]; EGTA (1-10 mM, 65-70% inhibition) [Brown 1990]; Ca2+ (5 mM, starch-hydrolyzing activity is inhibited by about 30%, hydrolytic activity against glycogen is slightly inhibited) [Brown 1993]; Mg2+ (reduces the thermoactivity of the enzymes below the level seen in the absence of added metal) [Brown 1993]; Guanidine HCl (2.0 mM, about 55% inhibition) [Dong 1997]; SDS (5-50 mM, 25-85% inhibition) [Dong 1997]
KM in Pyrococcus furiosus: Ca2+ causes a 10fold decrease in Km [Brown 1993]; 0.077 mM for 4-nitrophenyl alpha-D-maltotrioside (pH 5.6, 98°C, 5 mM Ca2+) [Brown 1993]; 0.664 mM for 4-nitrophenyl alpha-D-maltotrioside (pH 5.6, 98°C, no metal added) [Brown 1993]; for pullulan (Km-value for pullulan at pH 5.6, 98°C, no metal ion added: 1.6 mg/ml. Km-value for pullulan, at pH 5.6, 98°C, 0.5 mM Ca2+: 0.13 mg/ml) [Dong 1997]; for soluble starch (Km-value for soluble starch at pH 5.6, 98°C, no metal ion added: 2.48 mg/ml. Km-value for soluble starch at pH 5.6, 98°C, 0.5 mM Ca2+: 1.17 mg/ml) [Dong 1997]
Localisation in Pyrococcus furiosus: extracellular [Brown 1990]; intracellular [Brown 1990]
Post-translational modification in Pyrococcus furiosus: glycoprotein [Brown 1993]
Variants in Pyrococcus furiosus: D394N (kcat/KM is 24.2fold lower than wild-type value, specific activity on starch decreases 11.7times) [Kang 2005]; E291Q (kcat/KM is 123fold lower than wild-type value, specific activity on starch decreases 91times) [Kang 2005]; E396Q (activity of the mutant enzyme on pullulan is to low to allow reliable determination of catalytic efficiency, specific activity on starch decreases 37.2times) [Kang 2005]
Subunits in Pyrococcus furiosus: monomer (1 * 110000, SDS-PAGE) [Brown 1993]; x * 50000, recombinant enzyme after heat treatment in denaturing buffer at 70°C or below, SDS-PAGE [Dong 1997]; x * 90000, recombinant enzyme after heat treatment in denaturing buffer at 100°C and 110°C, SDS-PAGE [Dong 1997]
Molecular weight in Pyrococcus furiosus: 110000 Da (1 * 110000, SDS-PAGE) [Brown 1993]; 135000 Da (gel filtration) [Brown 1993]; 50000 Da (x * 50000, recombinant enzyme after heat treatment in denaturing buffer at 70°C or below, SDS-PAGE) [Dong 1997]; 89000 Da [Dong 1997]; 90000 Da (x * 90000, recombinant enzyme after heat treatment in denaturing buffer at 100°C and 110°C, SDS-PAGE) [Dong 1997]
pH optimum in Pyrococcus furiosus: 5.6 [Brown 1990]; 5.5 [Brown 1993, Dong 1997]
pH range in Pyrococcus furiosus: 4.5-7.8 (20% of maximal activity at pH 4.5 - pH 7.8) [Brown 1993]; 4.3-7.2 (pH 4.3: about 80% of maximal activity, pH 7.2: about 75% of maximal activity) [Dong 1997]
Temperature optimum in Pyrococcus furiosus: 98 °C (assay at) [Brown 1990]; 102-108 °C [Brown 1990]; 95 °C (substrate: pullulan, no metal added) [Brown 1993]; 115 °C (substrate: starch, no metal added) [Brown 1993]; 125 °C (substrate: pullulan or starch, 5 mM Ca2+) [Brown 1993]; 105 °C (with 0.5 mM Ca2+) [Dong 1997]
Temperature range in Pyrococcus furiosus: 90-108 °C (90°C: about 60% of maximal activity, 102-108: maximal activity) [Brown 1990]; the presence of Ca2+ has a significant positive effect on enzyme activity at temperatures above 120°C, extending the range at which activity can be measured up to 130 to 140°C [Brown 1993]; 90-125 °C (90°C: about 50% of maximal activity, 125°C: about 50% of maximal activity, substrate: starch, no metal added) [Brown 1993]; 90-125 °C (90°C: about 75% of maximal activity, 125°C: about 45% of maximal activity, substrate: pullulan, no metal added) [Brown 1993]; 90-135 °C (90°C: about 60% of maximal activity, 135°C: about 55% of maximal activity, substrate: pullulan, 5 mM Ca2+) [Brown 1993]; 100-135 °C (100°C: about 40% of maximal activity, 135°C: about 60% of maximal activity, substrate: starch, 5 mM Ca2+) [Brown 1993]; 80-115 °C (80°C: about 40% of maximal activity, 115°C: about 50% of maximal activity, with or wothout 0.5 mM Ca2+) [Dong 1997]
Thermal stability in Pyrococcus furiosus: 85 °C (24 h, about 20% loss of activity) [Brown 1990]; 98 °C (8 h, about 60% loss of activity) [Brown 1990]; 105 °C (2 h, about 80% loss of activity) [Brown 1990]; thermostability of the enzyme is enhanced in the presence of 5 mM Ca2+ [Brown 1993]; Ca2+ increases thermostability [Dong 1997]; 70 °C (the recombinant enzyme remains folded after denaturation at temperatures of below 70°C) [Dong 1997]; 90 °C (half-life: 11 h for EDTA-treated enzyme, 44 h in presence of 5 mM Ca2+) [Dong 1997]; 100 °C (denaturating temperatures of above 100°C are required for complete unfolding. The enzyme remains active even after denaturation at 100 and 110°C,suggesting that unfolding isnot complete) [Dong 1997]
Stability in Pyrococcus furiosus: the enzyme is highly resistant to chemical denaturing reagents [Dong 1997]
Cloning in Pyrococcus furiosus: expressed in Escherichia coli [Dong 1997]
Names used in Pyrococcus furiosus: PfAPU [Kang 2005]; amylopullulanase [Brown 1993]; Apu [Dong 1997]

Protein in Bacillus acidopullulyticus: studied in [Kusano 1988, Stefanova 1999, Shobha 2008, Singh 2010, Klosowski 2010, Turkenburg 2009, Yu 2011, Chen 2019]; commercial preparation Promozyme [Roy 2004]
Natural substrates and products in Bacillus acidopullulyticus: amylopectin + H2O -> maltooligosaccharides + maltose (branched polysaccharides) [Kusano 1988, Stefanova 1999]; pullulan + H2O -> maltotriose + ? [Kusano 1988, Stefanova 1999]; pullulanase is a debranching enzyme which hydrolyses the alpha-1,6-glucosidic linkages in pullulan and other amylaceous polysaccharides [Singh 2010]
Substrates and products in Bacillus acidopullulyticus: amylopectin + H2O -> maltooligosaccharides + maltose [Kusano 1988, Stefanova 1999]; glycogen beta-limit dextrin + H2O -> maltotriose + maltose + maltosetetraose [Kusano 1988]; soluble starch -> maltotriose + maltose [Kusano 1988]; starch + H2O -> ? (together with amylase, both enzymes immobilized on calcium alginate beads) [Roy 2004]; guar galactomannan + H2O -> ? [Shobha 2008]; pullulan + H2O -> ? [Shobha 2008, Chen 2019]; dextran + H2O -> ? [Singh 2010]; pullulanase effectively hydrolyzes pullulan, soluble starch and dextran [Singh 2010]; pullulan + H2O -> ? (substrate from Aureobasidium pullulans strain FB-1) [Singh 2010]; soluble starch + H2O -> ? [Singh 2010]; the enzyme hydrolyzes alpha-1,6-glucosidic linkages in polysacchrides [Klosowski 2010]; the BaPul13A active centre in which hydrolysis of alpha-1,6 linkages occurs with net retention of anomeric configuration, via a covalent glycosyl-enzyme intermediate. Complete starch hydrolysis requires a consortium of enzymes including endo-amylases, glucoamylases and alpha-glucosidases as well as diverse alpha-1,6 cleaving enzymes including pullulanases [Turkenburg 2009]
Metals and ions in Bacillus acidopullulyticus: Ca2+ (enhances stability) [Stefanova 1999]; Ca2+ (activates 2.1fold) [Singh 2010]; Mn2+ (activates 1.8fold) [Singh 2010]
Activators (+) in Bacillus acidopullulyticus: bovine serum albumin (assists reactivation after unfolding) [Stefanova 1999]; Brij-35 (stimulates at 0.025-0.10% v/v) [Singh 2010]; SDS (stimulates at 0.025-0.10% v/v) [Singh 2010]; Triton X-100 (stimulates at 0.025-0.10% v/v) [Singh 2010]; Tween 80 (stimulates at 0.025-0.10% v/v) [Singh 2010]
Inhibitors (-) in Bacillus acidopullulyticus: Guanidine HCl (unfolding of the enzyme) [Stefanova 1999]; alpha-cyclodextrin (10 mM, 10% loss of activity) [Yu 2011]; beta-cyclodextrin (10 mM, 90% loss of activity. Activity of pullulanase remains at more than 40% when mixtures containing beta-cyclodextrin and sodium benzoate are added. Side chain groups lead to decrease the interaction between hydrophobic cavities of beta-cyclodextrin and pullulanase molecules) [Yu 2011]; gamma-cyclodextrin (10 mM, 20% loss of activity) [Yu 2011]; the interaction between cyclodextrins and pullulanase is closely related to the sizes of hydrophobic cavities within cyclodextrins [Yu 2011]
KM in Bacillus acidopullulyticus: 2.5 mM for pullulan (glucose equivalents) [Kusano 1988]; kinetics and thermodynamics, overview [Singh 2010]; for pullulan (Km-value: 0.61 mg/ml, pH 5.0, 60°C, mutant enzyme L627R) [Chen 2019]; for pullulan (Km-value: 0.93 mg/ml, pH 5.0, 60°C, wild-type enzyme) [Chen 2019]
kcat in Bacillus acidopullulyticus: 770.4 s-1 for pullulan (pH 5.0, 60°C, mutant enzyme L627R) [Chen 2019]; 977.3 s-1 for pullulan (pH 5.0, 60°C, wild-type enzyme) [Chen 2019]
Specific activity in Bacillus acidopullulyticus: 200-220 µmol/min/mg [Kusano 1988]; 2.2 µmol/min/mg (substrate guar galactomannan, pH 4.5, 37°C) [Shobha 2008]; 15.2 µmol/min/mg (substrate pullulan, pH 4.5, 37°C) [Shobha 2008]; 984.2 µmol/min/mg (substrate: pullulan, pH 5.0, 60°C, wild-type enzyme) [Chen 2019]; 1178.5 µmol/min/mg (substrate: pullulan, pH 5.0, 60°C, mutant enzyme L627R) [Chen 2019]
Source tissue in Bacillus acidopullulyticus: commercial preparation (promozym 200L) [Kusano 1988, Stefanova 1999]; commercial preparation [Singh 2010, Klosowski 2010, Yu 2011]
Variants in Bacillus acidopullulyticus: L627R (the pH optimum of the mutant enzyme shifts from 5.0 to 4.0, and its relative activity at pH 4.0 is 117% that of the wide-type enzyme. The L627R mutant exhibits increased tolerance against acid-mediated denaturation, and its maximum D-glucose content (97.4%) is obtained after 40 h incubation, which is shorter by 10 h compared with the time required by the wild-type enzyme to produce a comparable amount of the monosaccharide. The L627R mutant may be suitable for industrial application because its shortened reaction time translates to reduced energy consumption) [Chen 2019]
Subunits in Bacillus acidopullulyticus: monomer (1 * 115000, gel electrophoresis) [Kusano 1988]; enzyme modular architecture and domain structure, it contains CBM48 and CBM41 domains, and X25 and X45 domains, overview [Turkenburg 2009]
Molecular weight in Bacillus acidopullulyticus: 115000 Da (1 * 115000, gel electrophoresis) [Kusano 1988]; 115000-116000 Da (gel electrophoresis) [Kusano 1988]; 97000 Da (gel filtration, SDS-PAGE) [Stefanova 1999]
pH optimum in Bacillus acidopullulyticus: 5 [Kusano 1988, Singh 2010, Chen 2019]; 4.5 [Shobha 2008]
pH range in Bacillus acidopullulyticus: 3-7 [Kusano 1988]; 4.5-6.5 (over 89% of maximal activity between pH 5.0 and pH 6.5, over 75% at pH 4.5) [Singh 2010]
Temperature optimum in Bacillus acidopullulyticus: 65 °C [Kusano 1988]; 45 °C (substrate guar galactomannan) [Shobha 2008]; 50 °C (substrate pullulan) [Shobha 2008]; 50 °C [Singh 2010]; 60 °C (assay at) [Chen 2019]
Temperature range in Bacillus acidopullulyticus: 75 °C (not active above, pullulan) [Kusano 1988]; 40-70 °C [Singh 2010]
pH stability in Bacillus acidopullulyticus: 4-8.5 [Kusano 1988]; 6 (91% loss of activity at 60°C for 30 min) [Stefanova 1999]
Thermal stability in Bacillus acidopullulyticus: 60 °C (instable above) [Kusano 1988]; 60 °C (pH 5.5, after 60 min 55% loss of activity) [Stefanova 1999]; 60 °C (sucrose, polyols, Na2SO4 stabilze enzyme) [Stefanova 1999]; 55 °C (120 min, no residual activity of free enzyme, 50% residual activity of enzyme immobilized on calcium alginate beads) [Roy 2004]; thermal inactivation kinetics, overview [Singh 2010]; 50-70 °C (irreversible inactivation of free pullulanase, 92.51% and 82.52% of maximal activity at 55°C and 60°C, respectively, rapid decrease at 70°C) [Singh 2010]
Storage in Bacillus acidopullulyticus: purified enzyme, 6 h, 50°C, pH 5.0, completely stable [Singh 2010]
Crystal structure in Bacillus acidopullulyticus: X-ray diffraction structure determination and analysis at 1.7 A resolution [Turkenburg 2009]
Cloning in Bacillus acidopullulyticus: expression in Escherichia coli BL21(DE3) [Chen 2019]
Application in Bacillus acidopullulyticus: biotechnology (use of enzyme entrapped in calcium alginate beads for hydrolysis of starch) [Roy 2004]; food industry (debranching of guar galactomannan by pullulanase as an alternative and inexpensive route to produce modified guar galactomannan with enhanced functional properties) [Shobha 2008]; food industry (maltotriose syrup preparation from pullulan using pullulanase, overview. In a batch system, pullulanase hydrolyzes 94.25% of purified pullulan and the resultant syrup contains 3.8 mg/ml of maltotriose) [Singh 2010]; degradation (pullulanase is useful in the fermentation of high-gravity maize, together with other proteolytic and polysaccharide-degrading enzyme. Adding pullulanase resultes in the acceleration of the starch hydrolysis degree, which leads to lower amounts of unhydrolyzed dextrins and higher ethanol yield) [Klosowski 2010]; food industry (break down of starch for the production of high-glucose syrup. The L627R mutant enzyme may be suitable for industrial application because its shortened reaction time translates to reduced energy consumption) [Chen 2019]
Names used in Bacillus acidopullulyticus: pullulanase type I (hydrolyzes (1-6)-alpha-D-glucosidic linkages in pullulan) [Kusano 1988]; the enzyme belongs to a family of 13 glycosyl hydrolases, also called the alpha-amylase family [Singh 2010]; Pullulan 6-glucanohydrolase [Singh 2010]; BaPul13A [Turkenburg 2009]; the enzyme belongs to the glycosidase family GH13 [Turkenburg 2009]

Protein in Anoxybacillus sp. WB42: A0A286QJY9 [Wang 2018a]
Substrates and products in Anoxybacillus sp. WB42: amylose + H2O -> ? [Wang 2018a]; pullulan + H2O -> ? [Wang 2018a]
KM in Anoxybacillus sp. WB42: for pullulan (Km-value: 16.5 mg/ml, pH 5.5, 60°C, mutant enzyme H5A/R6A/T7A) [Wang 2018a]; for pullulan (Km-value: 20.1 mg/ml, pH 5.5, 60°C, mutant enzyme R93T) [Wang 2018a]; for pullulan (Km-value: 22.3 mg/ml, pH 5.5, 60°C, mutant enzyme R93A) [Wang 2018a]; for pullulan (Km-value: 22.5 mg/ml, pH 5.5, 60°C, wild-type enzyme) [Wang 2018a]; for pullulan (Km-value: 24.4 mg/ml, pH 5.5, 60°C, mutant enzyme A90G) [Wang 2018a]; for pullulan (Km-value: 24.6 mg/ml, pH 5.5, 60°C, mutant enzyme A90D) [Wang 2018a]; for pullulan (Km-value: 29.7 mg/ml, pH 5.5, 60°C, mutant enzyme A90P) [Wang 2018a]; for pullulan (Km-value: 31.2 mg/ml, pH 5.5, 60°C, mutant enzyme Q87A/L173D) [Wang 2018a]; for pullulan (Km-value: 4.7 mg/ml, pH 5.5, 60°C, mutant enzyme R93K) [Wang 2018a]; for pullulan (Km-value: 45.0 mg/ml, pH 5.5, 60°C, mutant enzyme A90S) [Wang 2018a]; for pullulan (Km-value: 5.6 mg/ml, pH 5.5, 60°C, mutant enzyme R93E) [Wang 2018a]; for pullulan (Km-value: 5.8 mg/ml, pH 5.5, 60°C, mutant enzyme L173D) [Wang 2018a]; for pullulan (Km-value: 6.0 mg/ml, pH 5.5, 60°C, mutant enzyme DELTA(N)) [Wang 2018a]; for pullulan (Km-value: 6.8 mg/ml, pH 5.5, 60°C, mutant enzyme Q87A) [Wang 2018a]
kcat in Anoxybacillus sp. WB42: 44.7 s-1 for pullulan (pH 5.5, 60°C, mutant enzyme DELTA(N)) [Wang 2018a]; 103.3 s-1 for pullulan (pH 5.5, 60°C, mutant enzyme Q87A) [Wang 2018a]; 128.4 s-1 for pullulan (pH 5.5, 60°C, wild-type enzyme) [Wang 2018a]; 182.2 s-1 for pullulan (pH 5.5, 60°C, mutant enzyme L173D) [Wang 2018a]; 205.6 s-1 for pullulan (pH 5.5, 60°C, mutant enzyme R93E) [Wang 2018a]; 244.4 s-1 for pullulan (pH 5.5, 60°C, mutant enzyme R93K) [Wang 2018a]; 285.5 s-1 for pullulan (pH 5.5, 60°C, mutant enzyme A90D) [Wang 2018a]; 306.2 s-1 for pullulan (pH 5.5, 60°C, mutant enzyme A90P) [Wang 2018a]; 327.2 s-1 for pullulan (pH 5.5, 60°C, mutant enzyme A90G) [Wang 2018a]; 341 s-1 for pullulan (pH 5.5, 60°C, mutant enzyme A90S) [Wang 2018a]; 342.1 s-1 for pullulan (pH 5.5, 60°C, mutant enzyme H5A/R6A/T7A) [Wang 2018a]; 357.5 s-1 for pullulan (pH 5.5, 60°C, mutant enzyme Q87A/L173D) [Wang 2018a]; 417.4 s-1 for pullulan (pH 5.5, 60°C, mutant enzyme R93A) [Wang 2018a]; 492.4 s-1 for pullulan (pH 5.5, 60°C, mutant enzyme R93T) [Wang 2018a]
Variants in Anoxybacillus sp. WB42: A90D (mutant enzyme shows increase in thermostability as compared to wild-type enzyme, increase in kcat/Km for pullulan) [Wang 2018a]; A90G (mutant enzyme shows increase in thermostability as compared to wild-type enzyme, increase in kcat/Km for pullulan) [Wang 2018a]; A90P (mutant enzyme shows increase in thermostability as compared to wild-type enzyme, increase in kcat/Km for pullulan) [Wang 2018a]; A90S (mutant enzyme shows increase in thermostability as compared to wild-type enzyme, increase in kcat/Km for pullulan) [Wang 2018a]; H5A (mutant enzyme shows the same thermostability as wild-type enzyme. No activity with pullulan) [Wang 2018a]; H5A/R6A/T7A (mutant enzyme shows increase in thermostability as compared to wild-type enzyme, decrease in kcat/Km for pullulan) [Wang 2018a]; L173D (mutant enzyme shows increase in thermostability as compared to wild-type enzyme, increase in kcat/Km for pullulan) [Wang 2018a]; M88D (mutant enzyme shows increase in thermostability as compared to wild-type enzyme. No activity with pullulan) [Wang 2018a]; Q87A (mutant enzyme shows increase in thermostability as compared to wild-type enzyme, decrease in kcat/Km for pullulan) [Wang 2018a]; Q87A/L173D (mutant enzyme shows increase in thermostability as compared to wild-type enzyme, decrease in kcat/Km for pullulan) [Wang 2018a]; Q87G (mutant enzyme shows slight decrease in thermostability as compared to wild-type enzyme. No activity with pullulan) [Wang 2018a]; R6A (mutant enzyme shows the same thermostability as wild-type enzyme. No activity with pullulan) [Wang 2018a]; R93A (mutant enzyme shows slight decrease in thermostability as compared to wild-type enzyme, slight decrease in kcat/Km for pullulan) [Wang 2018a]; R93E (mutant enzyme shows slight decrease in thermostability as compared to wild-type enzyme, decrease in kcat/Km for pullulan) [Wang 2018a]; R93K (mutant enzyme shows slight increase in thermostability as compared to wild-type enzyme, decrease in kcat/Km for pullulan) [Wang 2018a]; R93T (mutant enzyme shows slight increase in thermostability as compared to wild-type enzyme, slight decrease in kcat/Km for pullulan) [Wang 2018a]; T7A (mutant enzyme shows the same thermostability as wild-type enzyme. No activity with pullulan) [Wang 2018a]
pH optimum in Anoxybacillus sp. WB42: 5.5 (assay at) [Wang 2018a]
Temperature optimum in Anoxybacillus sp. WB42: 60 °C (assay at) [Wang 2018a]
Thermal stability in Anoxybacillus sp. WB42: 65.8 °C (T50, mutant enzyme Q87G) [Wang 2018a]; 66.4 °C (T50, mutant enzyme R93A, mutant enzyme R93E, mutant enzyme A90G) [Wang 2018a]; 66.6 °C (T50, wild-type enzyme, mutant enzyme H5A, mutant enzyme R6A) [Wang 2018a]; 66.8 °C (T50, mutant enzyme R93K, mutant enzyme R93T, mutant enzyme R93T) [Wang 2018a]; 67 °C (T50, mutant enzyme A90P, mutant enzyme A90D) [Wang 2018a]; 68.2 °C (T50, mutant enzyme H5A/R6A/T7A) [Wang 2018a]; 68.4 °C (T50, mutant enzyme M88D) [Wang 2018a]; 69 °C (T50, mutant enzyme Q87A, T50, mutant enzyme L173D, mutant enzyme Q87A/L173D) [Wang 2018a]; 69.4 °C (T50, mutant enzyme A90S) [Wang 2018a]
Names used in Anoxybacillus sp. WB42: amylopullulanase [Wang 2018a]; PulWB42 [Wang 2018a]

Protein in Klebsiella aerogenes: studied in [Hizukuri 1989, Brandt 1976, Ohba 1975, Ohba 1973, Marshall 1973, Eisele 1972, Yamashita 1992, Kitahataa 2000]
Natural substrates and products in Klebsiella aerogenes: amylopectin + H2O -> maltooligosaccharides + maltose (branched polysaccharides) [Hizukuri 1989, Brandt 1976, Ohba 1975, Ohba 1973, Marshall 1973, Yamashita 1992]; pullulan + H2O -> maltotriose + ? [Hizukuri 1989, Brandt 1976, Ohba 1975, Ohba 1973, Marshall 1973, Yamashita 1992]
Substrates and products in Klebsiella aerogenes: amylopectin + H2O -> maltooligosaccharides + maltose [Hizukuri 1989, Brandt 1976, Ohba 1975, Ohba 1973, Marshall 1973, Yamashita 1992]; cyclomaltooctaose + H2O -> 6,6-di-O-alpha-maltosyl-cG8 (gamma-cyclodextrin) [Hizukuri 1989]; maltose + cG8 <=> 6-O-alpha-maltosyl-cG8 (through the reversed action) [Hizukuri 1989]; soluble starch -> maltotriose + maltose [Ohba 1975, Ohba 1973, Yamashita 1992]; 42-O-beta-D-galactosyl-maltose + beta-cyclodextrin <=> (Gal-G2)-beta-cyclodextrin + (Gal-G2)2-beta-cyclodextrin (analysis of reaction conditions and structural identification of products) [Kitahataa 2000]
Metals and ions in Klebsiella aerogenes: Ca2+ [Ohba 1975]
Inhibitors (-) in Klebsiella aerogenes: Cyclodextrins [Brandt 1976]; Al3+ [Ohba 1975]; Cd2+ [Ohba 1975]; Co2+ [Ohba 1975]; Cu2+ [Ohba 1975, Yamashita 1992]; EDTA [Ohba 1975]; Fe2+ [Ohba 1975]; Fe3+ [Ohba 1975]; Hg2+ [Ohba 1975, Yamashita 1992]; N-bromosuccinimide [Ohba 1975]; Ni2+ [Ohba 1975]; p-chloromercuribenzoate [Ohba 1975]; Pb2+ [Ohba 1975]; Sodium dodecyl sulfate [Ohba 1975]; Zn2+ [Ohba 1975]; Cyclodextrins (Schardinger dextrins) [Marshall 1973]; cyclomaltoheptaose [Marshall 1973]; cyclomaltohexaose [Marshall 1973]
KM in Klebsiella aerogenes: 0.021-0.078 mM for pullulan (glucose equivalents) [Brandt 1976]
Localisation in Klebsiella aerogenes: cytoplasm (protease-released) [Brandt 1976]; extracellular [Brandt 1976, Ohba 1975]; cytoplasm [Ohba 1975, Ohba 1973]
Subunits in Klebsiella aerogenes: monomer (1 * 141000, gel electrophoresis) [Brandt 1976]
Molecular weight in Klebsiella aerogenes: 126000 Da (protease-released enzyme, gel filtration) [Brandt 1976]; 141000 Da (extracellular enzyme, gel filtration) [Brandt 1976]; 80000-90000 Da (gel filtration, sedimentation equilibrium) [Ohba 1973]; 143000 Da (gel electrophoresis, amino acid analysis) [Eisele 1972]; 120000 Da (SDS-PAGE) [Yamashita 1992]
pH optimum in Klebsiella aerogenes: 5.5-6.5 (maltose + cyclomaltooctaose) [Hizukuri 1989]; 6 [Ohba 1975, Ohba 1973, Yamashita 1992]
pH range in Klebsiella aerogenes: 4 (not active below, maltose + cyclomaltooctaose) [Hizukuri 1989]; 4-11 [Ohba 1973]; 4-7.5 [Yamashita 1992]
Temperature optimum in Klebsiella aerogenes: 55 °C (maltose + cyclomaltooctaose) [Hizukuri 1989]; 50 °C [Ohba 1973]; 60 °C [Yamashita 1992]
Temperature range in Klebsiella aerogenes: 60 °C (not active above, maltose + cyclomaltooctaose) [Hizukuri 1989]; 60 °C (pullulan) [Ohba 1973]; 50-60 °C [Yamashita 1992]
pH stability in Klebsiella aerogenes: 4.5-12 [Ohba 1973]; 3-11 [Yamashita 1992]
Thermal stability in Klebsiella aerogenes: 50 °C (instable above) [Ohba 1973]; 55 °C [Yamashita 1992]
Storage in Klebsiella aerogenes: 4 months, 4°C [Brandt 1976]
Crystal structure in Klebsiella aerogenes: ammonium sulfate precipitation [Ohba 1975, Ohba 1973]
Purification in Klebsiella aerogenes: to homogeneity [Brandt 1976]; of the recombinant protein [Yamashita 1992]
Application in Klebsiella aerogenes: synthesis (use of enzyme for synthesis of novel heterobranche beta-cyclodextrins) [Kitahataa 2000]
Names used in Klebsiella aerogenes: pullulanase type II (hydrolyzes (1-6)-alpha-D-glucosidic linkages in pullulan and (1-4)-alpha-linkages in other polysaccharides) [Hizukuri 1989, Brandt 1976, Ohba 1975, Ohba 1973, Marshall 1973, Eisele 1972, Yamashita 1992]

References:
[Hizukuri 1989] Hizukuri, S.; Kawano, S.; Abe, J.; Koizumi, K.; Tanimoto, T. Production of branched cyclomaltooctaoses through the reverse action of Klebsiella aerogenes pullulanase (1989), Biotechnol. Appl. Biochem., 11, 60-73.
[Kusano 1988] Kusano, S.; Nagahata, N.; Takahashi, S.; Fujimoto, D.; Sakano, Y. Purification and properties of Bacillus acidopullulyticus pullulanase (1988), Agric. Biol. Chem., 52, 2293-2298.
[Brandt 1976] Brandt, C.J.; Catley, B.J.; Awad jr., W.M. Extracellular and protease-released pullulanases (1976), J. Bacteriol., 125, 501-508.
[Ohba 1975] Ohba, R.; Ueda, S. Some properties of crystalline extra- and intracellular pullulanases from Aerobacter aerogenes (1975), Agric. Biol. Chem., 39, 967-972.
[Ohba 1973] Ohba, R.; Ueda, S. Purification, crystallization and some properties of intracellular pullulanase from Aerobacter aerogenes (1973), Agric. Biol. Chem., 37, 2821-2826.
[Marshall 1973] Marshall, J.J. Inhibition of pullulanase by Schardinger dextrins (1973), FEBS Lett., 37, 269-273.
[Eisele 1972] Eisele, B.; Rasched, I.R.; Wallenfels, K. Molecular characterization of pullulanase from Aerobacter aerogenes (1972), Eur. J. Biochem., 26, 62-67.
[Yamashita 1992] Yamashita, M.; Nakagawa, A.; Katsuragi, N.; Murooka, Y. Role of lipid modification on a starch-debranching enzyme, Klebsiella pullulanase: comparison of properties of lipid-modified and unmodified pullulanases (1992), Mol. Microbiol., 6, 389-394.
[Stefanova 1999] Stefanova, M.E.; Schwerdtfeger, R.; Antranikian, G.; Scandurra, R. Heat-stable pullulanase from Bacillus acidopullulyticus: characterization and refolding after guanidinium chloride-induced unfolding (1999), Extremophiles, 3, 147-152.
[Kitahataa 2000] Kitahataa, S.; Tanimoto, T.; Ikuta, A.; Tanaka, K.; Fujita, K.; Hashimoto, H.; Murakami, H.; Nakano, H.; Koizumi, K. Synthesis of novel heterobranched beta-cyclodextrins from 4(2)-O-beta-D-galactosyl-maltose and beta-cyclodextrin by the reverse action of pullulanase, and isolation and characterization of the products (2000), Biosci. Biotechnol. Biochem., 64, 1223-1229.
[Roy 2004] Roy, I.; Gupta, M.N. Hydrolysis of starch by a mixture of glucoamylase and pullulanase entrapped individually in calcium alginate beads (2004), Enzyme Microb. Technol., 34, 26-32.
[Kang 2005] Kang, S.; Vieille, C.; Zeikus, J.G. Identification of Pyrococcus furiosus amylopullulanase catalytic residues (2005), Appl. Microbiol. Biotechnol., 66, 408-413.
[Shobha 2008] Shobha, M.S.; Tharanathan, R.N. Nonspecific activity of Bacillus acidopullulyticus pullulanase on debranching of guar galactomannan (2008), J. Agric. Food Chem., 56, 10858-10864.
[Singh 2010] Singh, R.; Saini, G.; Kennedy, J. Maltotriose syrup preparation from pullulan using pullulanase (2010), Carbohydr. Polym., 80, 402-408.
[Klosowski 2010] Klosowski, G.; Mikulski, D.; Czuprynski, B.; Kotarska, K. Characterisation of fermentation of high-gravity maize mashes with the application of pullulanase, proteolytic enzymes and enzymes degrading non-starch polysaccharides (2010), J. Biosci. Bioeng., 109, 466-471.
[Turkenburg 2009] Turkenburg, J.; Brzozowski, A.; Svendsen, A.; Borchert, T.; Davies, G.; Wilson, K. Structure of a pullulanase from Bacillus acidopullulyticus (2009), Proteins, 76, 516-519.
[Yu 2011] Yu, B.; Wang, J.; Zhang, H.; Jin, Z. Investigation of the interactions between the hydrophobic cavities of cyclodextrins and pullulanase (2011), Molecules, 16, 3010-3017.
[Brown 1990] Brown, S.H.; Costantino, H.R.; Kelly, R.M. Characterization of amylolytic enzyme activities associated with the hyperthermophilic archaebacterium Pyrococcus furiosus (1990), Appl. Environ. Microbiol., 56, 1985-1991.
[Brown 1993] Brown, S.H.; Kelly, R.M. Characterization of amylolytic enzymes, having both alpha-1,4 and alpha-1,6 hydrolytic activity, from the thermophilic archaea Pyrococcus furiosus and Thermococcus litoralis (1993), Appl. Environ. Microbiol., 59, 2614-2621.
[Dong 1997] Dong, G.; Vieille, C.; Zeikus, J. Cloning, sequencing, and expression of the gene encoding amylopullulanase from Pyrococcus furiosus and biochemical characterization of the recombinant enzyme (1997), Appl. Environ. Microbiol., 63, 3577-3584.
[Wang 2018a] Wang, J.; Liu, Z.; Zhou, Z. The N-terminal domain of the pullulanase from Anoxybacillus sp. WB42 modulates enzyme specificity and thermostability (2018), ChemBioChem, 19, 949-955 .
[Chen 2019] Chen, A.; Xu, T.; Ge, Y.; Wang, L.; Tang, W.; Li, S. Hydrogen-bond-based protein engineering for the acidic adaptation of Bacillus acidopullulyticus pullulanase (2019), Enzyme Microb. Technol., 124, 79-83 .